# Calcineurin

Organism: Homo sapiens
Source: CORUM
Cell line: human proteins expressed in E.coli
Purification: x-ray crystallography
Reference: PMID 8524402

Calcineurin (CaN) is a calcium- and calmodulin-dependent protein serine/threonine phosphatase which is critical for several important cellular processes, including T-cell activation. CaN is the target of the immunosuppressive drugs cyclosporin A and FK506, which inhibit CaN after forming complexes with cytoplasmic binding proteins (cyclophilin and FKBP12, respectively). CaN is a heterodimer composed of a catalytic A unit and a regulatory B unit.

Subunits (2):
- PPP3CA (protein phosphatase 3 catalytic subunit alpha): Protein phosphatase 3 catalytic subunit alpha
- PPP3R1 (protein phosphatase 3 regulatory subunit B, alpha): Calcineurin subunit B type 1

Synonyms: CaN
Functions: calmodulin binding; calcineurin complex; phosphatase activity; calcium-mediated signaling; T cell activation
